A KEGG ortholog group

Reactions catalysed:
  Sarcosine + H2O + Oxygen <=> Glycine + Formaldehyde + Hydrogen peroxide (R00610)
  Sarcosine + Tetrahydrofolate + Oxygen <=> Glycine + 5,10-Methylenetetrahydrofolate + Hydrogen peroxide (R12967)

Pathways:
  Glycine, serine and threonine metabolism (map00260)
  Metabolic pathways (map01100)

Modules:
  Betaine degradation, bacteria, betaine => pyruvate (M00975)

Functional classification:
  Enzymes > 1. Oxidoreductases > 1.5  Acting on the CH-NH group of donors > 1.5.3  With oxygen as acceptor > 1.5.3.1  sarcosine oxidase (formaldehyde-forming)
  Enzymes > 1. Oxidoreductases > 1.5  Acting on the CH-NH group of donors > 1.5.3  With oxygen as acceptor > 1.5.3.24  sarcosine oxidase (5,10-methylenetetrahydrofolate-forming)

This ortholog is sarcosine oxidase, subunit beta.
KEGG ortholog K00303
Symbol: soxB
EC: 1.5.3.24, 1.5.3.1

Genes in model organisms:
  Pseudomonas aeruginosa PAO1: soxB

Cross-references:
  COG: COG0665
  GO: 0008115

References:
  Chlumsky LJ et al. Sequence analysis of sarcosine oxidase and nearby genes reveals homologies with key enzymes of folate one-carbon metabolism. J Biol Chem 270:18252-9 (1995) PMID:7543100
  Eschenbrenner M et al. Organization of the multiple coenzymes and subunits and role of the covalent flavin link in the complex heterotetrameric sarcosine oxidase. Biochemistry 40:5352-67 (2001) doi:10.1021/bi010101p
